# Rasagiline (USAN/INN)
KEGG drug D08469
Also called: Azilect (TN)

[Properties]
  Formula: C12H13N
  Exact mass: 171.1048
  Mol weight: 171.24

[Efficacy]
  Antiparkinsonian, Neuroprotectant, Monoamine oxidase B (MAO-B) inhibitor

[Targets]
  MAOB

[Pathways of the targets]
  Serotonergic synapse (hsa04726)
  Dopaminergic synapse (hsa04728)

[Metabolism]
  Enzyme: CYP1A2

[Class]
  Neuropsychiatric agent
  DG01568  MAO inhibitor
  DG01512  Monoamine oxidase B inhibitor
  DG01967  Antiparkinson agent
  Metabolizing enzyme substrate
  DG01892  CYP1A2 substrate

[Classification]
  Anatomical Therapeutic Chemical (ATC) classification > N NERVOUS SYSTEM > N04 ANTI-PARKINSON DRUGS > N04B DOPAMINERGIC AGENTS > N04BD Monoamine oxidase B inhibitors > N04BD02 Rasagiline
  Drug groups > Neuropsychiatric agent > DG01568  MAO inhibitor > DG01512  Monoamine oxidase B inhibitor > DG00865  Rasagiline
  Drug groups > Neuropsychiatric agent > DG01967  Antiparkinson agent > DG00865  Rasagiline
  Drug groups > Metabolizing enzyme substrate > DG01892  CYP1A2 substrate > DG00865  Rasagiline
  Target-based classification of drugs > Enzymes > Oxidoreductases (EC1) > Amine oxidases > MAOB
  New drug approvals in Europe [br08329.html] > European public assessment reports (EPAR) authorised medicine
  Drug metabolizing enzymes and transporters [br08309.html] > Drug metabolizing enzymes

[Comment]
  Treatment of Parkinson's disease
  ATC code: N04BD02
  Chemical structure group: DG00865
  Product (DG00865): D02562<JP/US>

[Cross-references]
  CAS: 136236-51-6
  PubChem: 96025155
  PDB-CCD: RAU[PDBj]
  LigandBox: D08469
  NIKKAJI: J573.894F
